Class: voltage-gated ion channel

Ligands:
1. Endogenous: arachidonic acid (activator; studied at  ~5 µM; PMID 25148687)
2. Approved drug: halothane (inhibitor; human; studied at ~5 mM; PMID 25148687)
3. Ba2+ (channel blocker)
4. CVN293 (inhibitor, inhibition; pIC50 7.6; mouse; PMID 38746889)
5. CVN293 (inhibitor, inhibition; pIC50 7.3; human; PMID 38746889)

Target: K2P13.1
Family: Two-pore domain potassium channels  (K2P)
Genes: human KCNK13; mouse Kcnk13; rat Kcnk13